Caption: MicroRNA biogenesis. MicroRNA genes are first transcribed in the nucleus by RNA polymerases as pri-miRNA, and subsequently cleaved by the DROSHA enzyme to an oligonucleotide stem loop pre-miRNA. In an alternate pathway, microRNA genes are transcribed directly as short hairpin pre-miRNA. The pre-miRNA is then pumped into the cytosol by Exportin-5, where it is further processed by DICER to a miRNA duplex. The duplex is then unwound, and the single-strand microRNA is incorporated into the RNA-induced silencing complex (RISC) along with Argonautes and other proteins. The microRNA guides the RISC complex to complementary sites on messenger RNA, leading to epigenetic regulation via mRNA degradation or translation inhibition. Meanwhile, the passenger strand of the duplex miRNA is either degraded or acts as a second active microRNA (generally designated as the miR* or miR-5p counterpart).
Paper: MicroRNAs in Cancer: Glioblastoma and Glioblastoma Cancer Stem Cells. Jeffrey Brower, et al. Neurochem Int. ;77:68-77. PMC4390175, F1
Pathway figure: MicroRNA biogenesis
